MNXR193867: reaction in the MetaNetX namespace

Reaction: nitarsone (III) + 3 H(+) + 3 NADPH = 3 NADP(+) + 4-aminophenylarsonous acid + 2 H2O
Mass and charge balanced.
Compounds:
- nitarsone (III) (MNXM1132871; chebi:232329), C6H6AsNO4, charge 0, SMILES O=[N+]([O-])C1=CC=C([As](O)O)C=C1
- H(+) (MNXM1; mnx:PROTON), H, charge 1, SMILES [H+]
- NADPH (MNXM738702; chebi:57783), C21H26N7O17P3, charge -4, SMILES NC(=O)C1=CN([C@@H]2O[C@H](COP(=O)([O-])OP(=O)([O-])OC[C@H]3O[C@@H](N4C=NC5=C4N=CN=C5N)[C@H](OP(=O)([O-])[O-])[C@@H]3O)[C@@H](O)[C@H]2O)C=CC1
- NADP(+) (MNXM5; chebi:58349), C21H25N7O17P3, charge -3, SMILES NC(=O)C1=CC=C[N+]([C@@H]2O[C@H](COP(=O)([O-])OP(=O)([O-])OC[C@H]3O[C@@H](N4C=NC5=C4N=CN=C5N)[C@H](OP(=O)([O-])[O-])[C@@H]3O)[C@@H](O)[C@H]2O)=C1
- 4-aminophenylarsonous acid (MNXM66190; chebi:50022), C6H8AsNO2, charge 0, SMILES NC1=CC=C([As](O)O)C=C1
- H2O (WATER; mnx:WATER), H2O, charge 0, SMILES [H]O[H]
EC numbers: 1.7.1.M3

The same reaction in each source database:
- MetaCyc RXN-22381: (4-aminophenyl)arsonous acid + 3 NADP+ + 2 H2O <= nitarsone (III) + 3 NADPH + 3 H+
